MNXR162800: reaction in the MetaNetX namespace

Reaction: NADH (MNXM10) + sulfite (MNXM726339) = hydrogen sulfide (MNXM1366460) + NAD(+) (MNXM8) + H2O (WATER)
Not balanced or not checked.
Compounds:
- NADH (MNXM10; chebi:57945), C21H27N7O14P2, charge -2, SMILES NC(=O)C1=CN([C@@H]2O[C@H](COP(=O)([O-])OP(=O)([O-])OC[C@H]3O[C@@H](N4C=NC5=C4N=CN=C5N)[C@H](O)[C@@H]3O)[C@@H](O)[C@H]2O)C=CC1
- sulfite (MNXM726339; chebi:17359), O3S, charge -2, SMILES O=S([O-])[O-]
- hydrogen sulfide (MNXM1366460; chebi:29919), HS, charge -1, SMILES [H][S-]
- NAD(+) (MNXM8; chebi:57540), C21H26N7O14P2, charge -1, SMILES NC(=O)C1=CC=C[N+]([C@@H]2O[C@H](COP(=O)([O-])OP(=O)([O-])OC[C@H]3O[C@@H](N4C=NC5=C4N=CN=C5N)[C@H](O)[C@@H]3O)[C@@H](O)[C@H]2O)=C1
- H2O (WATER; mnx:WATER), H2O, charge 0, SMILES [H]O[H]

The same reaction in each source database:
- BiGG SULRR: H2O H2O + Hydrogen sulfide + Nicotinamide adenine dinucleotide = H+ + Nicotinamide adenine dinucleotide - reduced + Sulfite
